ABL
Mus musculus, iPTMnet

Note: the organism is that of the substrates

Substrates (phosphorylation sites) (1):
- Cdv3 (carnitine deficiency-associated gene expressed in ventricle 3): Y120 (UniProt); PMID 12606058
